Ortholog: adenylosuccinate lyase
KEGG ortholog K01756
Symbol: purB, ADSL
EC: 4.3.2.2

[Reactions catalysed]
N6-(1,2-Dicarboxyethyl)-AMP <=> Fumarate + AMP (R01083)
1-(5'-Phosphoribosyl)-5-amino-4-(N-succinocarboxamide)-imidazole <=> Fumarate + 1-(5'-Phosphoribosyl)-5-amino-4-imidazolecarboxamide (R04559)
N6-Succino-2-amino-2'-deoxyadenylate <=> dZMP + Fumarate (R12851)

[Pathways]
Purine metabolism (map00230)
Alanine, aspartate and glutamate metabolism (map00250)
Metabolic pathways (map01100)
Biosynthesis of secondary metabolites (map01110)
Nucleotide metabolism (map01232)
Biosynthesis of cofactors (map01240)

[Modules]
De novo purine biosynthesis, PRPP + glutamine => IMP (M00048)
Adenine ribonucleotide biosynthesis, IMP => ADP,ATP (M00049)

[Diseases]
Adenylosuccinate lyase deficiency (H00197)

[Functional classification]
Enzymes > 4. Lyases > 4.3  Carbon-nitrogen lyases > 4.3.2  Amidine-lyases > 4.3.2.2  adenylosuccinate lyase

[Genes in model organisms]
Homo sapiens (human): ADSL
Mus musculus (house mouse): Adsl
Drosophila melanogaster (fruit fly): Adsl
Caenorhabditis elegans (nematode): adsl-1
Saccharomyces cerevisiae (budding yeast): ADE13
Arabidopsis thaliana (thale cress): AT1G36280, AT4G18440
Escherichia coli K-12 MG1655: purB
Bacillus subtilis subsp. subtilis 168: purB
Rattus norvegicus (rat): Adsl
Danio rerio (zebrafish): adsl
Schizosaccharomyces pombe (fission yeast): ade8
Oryza sativa japonica (Japanese rice): 4332642
Mycobacterium tuberculosis H37Rv: purB
Pseudomonas aeruginosa PAO1: purB, PA3516, PA3517
Synechocystis sp. PCC 6803: purB

[Cross-references]
COG: COG0015
GO: 0004018

[References]
Tsai M et al. Substrate and product complexes of Escherichia coli adenylosuccinate lyase provide new insights into the enzymatic mechanism. J Mol Biol 370:541-54 (2007) doi:10.1016/j.jmb.2007.04.052
Kmoch S et al. Human adenylosuccinate lyase (ADSL), cloning and characterization of full-length cDNA and its isoform, gene structure and molecular basis for ADSL deficiency in six patients. Hum Mol Genet 9:1501-13 (2000) doi:10.1093/hmg/9.10.1501
